Organism: Homo sapiens
Source: HGNC, mainclass

Members (6):
TGFBRAP1, VPS11, VPS16, VPS18, VPS33A, VPS8

Category: CORVET complex